Impact of maternal dysbiosis on embryo/fetal development
The Impact of Maternal Gut Dysbiosis on Embryo/Fetus Development. Nairui Fan, et al. Cell Prolif. 2025 Dec;58(12). PMC12686123, F1

The impact of maternal dysbiosis on embryo/fetal development. (A) Maternal dysbiosis: Maternal intestinal dysbiosis can be transmitted vertically to the embryo/fetal through the placenta. (B) Transmission mechanisms: Maternal dysbiosis leads to a reduction in Proteobacteria, Firmicutes, and Lactobacillaceae, resulting in decreased SCFA production. A decrease in SCFA primarily alters epigenetic regulation by affecting HDAC activity, thereby influencing gene expression. It also impairs synaptic development by reducing the activation of GPR41/43 (the direct effect of microbial metabolites on DNA methylation still requires in vivo validation). SCFA deficiency suppresses anti‐inflammatory Treg cells and promotes the activation of pro‐inflammatory Th17 cells. Additionally, the microbial metabolite Equol regulates genital ridge cell differentiation via ERβ. Ultimately, this leads to disruption of the embryonic immune microenvironment and delayed embryonic development. In addition, maternal gut microbiota dysbiosis can lead to elevated levels of inflammatory cytokines, activation of the NF‐κB signalling pathway and induction of oxidative stress. Among them, NF‐κB and ROS generation have a mutually promoting relationship, affecting cell survival, migration, and differentiation during embryonic/fetal development. (C) Affect fetus development: When the maternal flora spreads to the embryo/fetal, it can cause abnormalities in the growth and development of the embryo/fetal, affecting various systems such as the nervous system, cardiovascular system, musculoskeletal system, gastrointestinal system, urinary system, respiratory system, reproductive system, and other immune systems
